Organism: Arabidopsis thaliana
Source: AraCyc 15.0

Reaction steps:
1. a stearoyl-[acp] + 2 reduced ferredoxin [iron-sulfur] cluster + oxygen + 2 H+ => an oleoyl-[acp] + 2 oxidized ferredoxin [iron-sulfur] cluster + 2 H2O (EC 1.14.19.2)
   enzyme: AT5G16240.1, encoded by AT5G16240.1
   enzyme: AT2G43710.1, encoded by AT2G43710.1
   enzyme: acyl-[acyl-carrier-protein] desaturase, encoded by AT2G43710.2; evidence: computational
   enzyme: AT3G02620.2, encoded by AT3G02620.2
   enzyme: AT3G02630.1, encoded by AT3G02630.1
   enzyme: AT1G43800.1, encoded by AT1G43800.1
   enzyme: AT5G16230.1, encoded by AT5G16230.1
   enzyme: AT3G02610.2, encoded by AT3G02610.2
2. an oleoyl-[acp] + H2O => a soluble [acyl-carrier protein] + oleate + H+ (EC 3.1.2.14)
   enzyme: oleoyl-[acyl-carrier-protein] hydrolase, encoded by AT4G13050.1; evidence: computational
   enzyme: oleoyl-[acyl-carrier-protein] hydrolase, encoded by AT3G25110.1, AT1G08510.1; located in plastid
3. oleate + coenzyme A + ATP => oleoyl-CoA + AMP + diphosphate (EC 6.2.1.3)
   enzyme: long-chain-fatty-acid-CoA ligase, encoded by AT1G77590.1, AT2G04350.1, AT4G11030.1, AT5G27600.1, AT3G05970.1, AT1G64400.1, AT2G47240.1, AT4G23850.1, AT1G49430.1; evidence: experimental, PMID 12177484
   enzyme: acyl-CoA synthetase, encoded by AT2G47245.1; evidence: computational

Genes (27): AT5G16240, SSI2, AT3G02620, AT3G02630, FTM1, AT5G16230, AT3G02610, AT4G13050, FaTA, FATB, LACS9, LACS8, AT2G47245, AT4G11030, LACS7, LACS6, LACS3, LACS1, LACS4, LACS2, AAE13, ACOS5, AAE1, AAE11, AAE7, AT3G06460, FdC1

This is the pathway oleate biosynthesis I (plants)

Identifier: PWY-5147
Synonyms: stearoyl-ACP desaturation pathway
Pathway class: Oleate Biosynthesis
Linked pathways: oleate -> linoleate biosynthesis I (plants); a stearoyl-[acp] -> stearate biosynthesis II (bacteria and plants)
Evidence: experimental
References: PMID 2006187, 11337402

Summary:
In most plants, the primary products of fatty acid biosynthesis (fatty acid elongation -- saturated) are 16:0-ACP and 18:0-ACP. Delta9 18:0-ACP desaturase is ubiquitous to plants. It introduces the first double bond to 18:0-ACP. Additional double bonds are inserted to oleate and palmitate after they are incorporated into lipids (glycolipid desaturation, phospholipid desaturation). 

Unusual acyl-ACP desaturases, insert double bonds in a position other than the delta9 position of 18:0-ACP. Unusual fatty acids are mostly found in seed storage lipids.
